Pathway figure: Stress-Activated Cap’n’collar Transcription Factors in Aging and Human Disease
Paper: Stress-Activated Cap’n’collar Transcription Factors in Aging and Human Disease. Gerasimos P. Sykiotis, et al. Sci Signal. ;3(112):re3-re3. PMC2991085, F2
Candidate Homo sapiens genes, from OCR of the figure and alias matching: KEAP1, MAF, BACH1

Caption: Signaling through the Keap1-Nrf2 antioxidant response pathway is shown in a simplified manner. In basal conditions, Nrf2 is targeted by Keap1 for Cullin3-mediated polyubiquitination and proteasomal degradation. Phase 2 genes are mostly inactive and Antioxidant Response Elements (AREs) in their enhancers are largely bound by small Maf dimers or other repressive factors like Bach1. Oxidants, electrophiles, cancer chemopreventive agents, and other “inducers” impair Nrf2 degradation and facilitate the nuclear accumulation of Nrf2. The activation of Nrf2 is further promoted by positive pathway modulators like DJ-1, p62, and prohibitin. As a result, antioxidant response genes are transcriptionally induced in a coordinated manner through Nrf2-small Maf dimers bound to their AREs, the redox balance is restored, and oxidative damage is minimized. Chronic oxidative stress associated with aging or degenerative diseases handicaps the expression or function (↓) of critical Nrf2 pathway modulators, or increases the abundance (↑) of negative regulators like Keap1 and Bach1. Nrf2 proteolysis is increased, while several other steps (*) of the pathway are reduced. As a result, Nrf2 activity is compromised despite the presence of oxidative conditions. Nrf2-stimulating compounds, like sulforaphane and lipoic acid, induce Nrf2 activity and restore the Cnc antioxidant response.
